Organism: Homo sapiens
Category: Metabolite Pathway / Disease

## Summary
Carnitine palmitoyltransferase II deficiency, which is also known as CPT II deficiency, is an inherited inborn error of metabolism (IEM) of fatty acid oxidation leading to muscle weakness. It is the most common inherited disorder of lipid metabolism affecting the skeletal muscle of adults. It is an autosomal recessive disorder associated with a mutation in the enzyme carnitine palmitoyltransferase II. Carnitine palmitoyltransferase II (CPT2) is a peripheral inner mitochondrial membrane protein found in all tissues that oxidize fatty acids. It catalyzes the transesterification of palmitoylcarnitine back into palmitoyl-CoA which is a substrate for beta-oxidation inside the mitochondrial matrix. CPT2 is responsible for the formation of acylcarnitines by catalyzing the transfer of the acyl group of a long-chain fatty acyl-CoA from CoA to carnitine. Carnitine, a natural substance acquired mostly through the diet, is used by cells to process fats and produce energy. Deficiencies or mutations in the CPT2 gene lead to disorders of long-chain fatty acid oxidation. There are three forms of CPT II deficiency: (1) lethal neonatal form, (2) severe infantile hepatocardiomuscular form, and (3) the myopathic form. More than 300 CPT II deficiency cases have been described with the myopathic form being the most common (myopathic form: 86%, severe infantile form: 8%, neonatal form: 6% of cases). The myopathic form is usually mild and can manifest from infancy to adulthood. The infantile and neonatal forms are severe multisystemic diseases characterized by liver failure with hypoketotic hypoglycemia, cardiomyopathy, seizures, and early death. The adult-onset myopathic form is characterized by exercise-induced muscle pain and weakness, sometimes associated with myoglobinuria. The most common cause of hereditary myoglobinuria is the myopathic form of CPT II deficiency and affects men more than women.

## Proteins
Trifunctional enzyme subunit alpha, mitochondrial (HADHA, P40939); Enoyl-CoA hydratase, mitochondrial (ECHS1, P30084); Medium-chain specific acyl-CoA dehydrogenase, mitochondrial (ACADM, P11310); Short-chain specific acyl-CoA dehydrogenase, mitochondrial (ACADS, P16219); 3-ketoacyl-CoA thiolase, mitochondrial (ACAA2, P42765); Acetyl-CoA acetyltransferase, mitochondrial (ACAT1, P24752); Carnitine O-palmitoyltransferase 1, liver isoform (CPT1A, P50416); Carnitine O-palmitoyltransferase 2, mitochondrial (CPT2, P23786); Long-chain-fatty-acid--CoA ligase 1 (ACSL1, P33121); Short/branched chain specific acyl-CoA dehydrogenase, mitochondrial (ACADSB, P45954); Trifunctional enzyme subunit beta, mitochondrial (HADHB, P55084); Very long-chain specific acyl-CoA dehydrogenase, mitochondrial (ACADVL, P49748); Glutaryl-CoA dehydrogenase, mitochondrial (GCDH, Q92947); Long-chain specific acyl-CoA dehydrogenase, mitochondrial (ACADL, P28330)

## Metabolites
(2E)-Decenoyl-CoA; (2E)-Hexadecenoyl-CoA; (2E)-Hexenoyl-CoA; (2E)-Octenoyl-CoA; (2E)-Tetradecenoyl-CoA; 3-Hydroxybutyryl-CoA; 3-Hydroxydecanoyl-CoA; 3-Hydroxydodecanoyl-CoA; 3-Hydroxyhexadecanoyl-CoA; 3-Hydroxyhexanoyl-CoA; 3-Hydroxyoctanoyl-CoA; 3-Hydroxytetradecanoyl-CoA; 3-Oxodecanoyl-CoA; 3-Oxododecanoyl-CoA; 3-Oxohexadecanoyl-CoA; 3-Oxohexanoyl-CoA; 3-Oxooctanoyl-CoA; 3-Oxotetradecanoyl-CoA; Acetoacetyl-CoA; Acetyl-CoA; Adenosine monophosphate; Adenosine triphosphate; Butyryl-CoA; Carbon dioxide; Coenzyme A; Crotonoyl-CoA; Decanoyl-CoA; Glutaryl-CoA; Hexanoyl-CoA; Hydrogen Ion; L-Carnitine; L-Palmitoylcarnitine; Lauroyl-CoA; NAD; NADH; Octanoyl-CoA; Palmitic acid; Palmityl-CoA; Pyrophosphate; Reduced electron-transfer flavoprotein; Tetradecanoyl-CoA; Water; electron-transfer flavoprotein

## Steps
1. Lauroyl-CoA + electron-transfer flavoprotein => Reduced electron-transfer flavoprotein + (2E)-Tetradecenoyl-CoA; catalyst: Long-chain specific acyl-CoA dehydrogenase, mitochondrial (ACADL), Medium-chain specific acyl-CoA dehydrogenase, mitochondrial (ACADM); EC 1.3.8.7; in Mitochondrial Matrix
2. 3-Hydroxydodecanoyl-CoA => Water + (2E)-Tetradecenoyl-CoA; catalyst: Enoyl-CoA hydratase, mitochondrial (ECHS1); EC 4.2.1.17; in Mitochondrial Matrix
3. 3-Hydroxydodecanoyl-CoA + NAD <=> 3-Oxododecanoyl-CoA + NADH + Hydrogen Ion; catalyst: Trifunctional enzyme, mitochondrial (HADHA, HADHB); in Mitochondrial Matrix
4. Acetyl-CoA + Decanoyl-CoA => Coenzyme A + 3-Oxododecanoyl-CoA; catalyst: Acetyl-CoA acyltransferase (ACAA2); EC 2.3.1.16; in Mitochondrial Matrix
5. NAD + 3-Hydroxydecanoyl-CoA <=> 3-Oxodecanoyl-CoA + NADH + Hydrogen Ion; catalyst: Trifunctional enzyme, mitochondrial (HADHA, HADHB); in Mitochondrial Matrix
6. 3-Hydroxydecanoyl-CoA <=> (2E)-Decenoyl-CoA + Water; catalyst: Enoyl-CoA hydratase, mitochondrial (ECHS1); EC 4.2.1.17; in Mitochondrial Matrix
7. Acetyl-CoA + Octanoyl-CoA <=> Coenzyme A + 3-Oxodecanoyl-CoA; catalyst: Acetyl-CoA acyltransferase (ACAA2); EC 2.3.1.16; in Mitochondrial Matrix
8. 3-Hydroxyoctanoyl-CoA + NAD <=> NADH + 3-Oxooctanoyl-CoA + Hydrogen Ion; catalyst: Trifunctional enzyme, mitochondrial (HADHA, HADHB); in Mitochondrial Matrix
9. 3-Hydroxyoctanoyl-CoA <=> Water + (2E)-Octenoyl-CoA; catalyst: Enoyl-CoA hydratase, mitochondrial (ECHS1); EC 4.2.1.17; in Mitochondrial Matrix
10. Acetyl-CoA + Hexanoyl-CoA <=> Coenzyme A + 3-Oxooctanoyl-CoA; catalyst: Acetyl-CoA acyltransferase (ACAA2); EC 2.3.1.16; in Mitochondrial Matrix
11. 3-Hydroxyhexadecanoyl-CoA <=> (2E)-Hexadecenoyl-CoA + Water; catalyst: Enoyl-CoA hydratase, mitochondrial (ECHS1); EC 4.2.1.17; in Mitochondrial Matrix
12. Acetyl-CoA + Tetradecanoyl-CoA <=> Coenzyme A + 3-Oxohexadecanoyl-CoA; catalyst: Acetyl-CoA acyltransferase (ACAA2); EC 2.3.1.16; in Mitochondrial Matrix
13. 3-Hydroxyhexadecanoyl-CoA + NAD <=> 3-Oxohexadecanoyl-CoA + NADH + Hydrogen Ion; catalyst: Trifunctional enzyme, mitochondrial (HADHA, HADHB); in Mitochondrial Matrix
14. 3-Hydroxytetradecanoyl-CoA <=> Water + (2E)-Tetradecenoyl-CoA; catalyst: Enoyl-CoA hydratase, mitochondrial (ECHS1); EC 4.2.1.17; in Mitochondrial Matrix
15. Lauroyl-CoA + Acetyl-CoA => 3-Oxotetradecanoyl-CoA + Coenzyme A; catalyst: Acetyl-CoA acyltransferase (ACAA2); EC 2.3.1.16; in Mitochondrial Matrix
16. 3-Hydroxytetradecanoyl-CoA + NAD <=> 3-Oxotetradecanoyl-CoA + NADH + Hydrogen Ion; catalyst: Trifunctional enzyme, mitochondrial (HADHA, HADHB); in Mitochondrial Matrix
17. Glutaryl-CoA => Crotonoyl-CoA + Carbon dioxide; catalyst: Glutaryl-CoA dehydrogenase, mitochondrial (GCDH); EC 1.3.8.6; in Mitochondrial Matrix
18. Octanoyl-CoA + electron-transfer flavoprotein => Reduced electron-transfer flavoprotein + (2E)-Octenoyl-CoA; catalyst: Long-chain specific acyl-CoA dehydrogenase, mitochondrial (ACADL); EC 1.3.8.8; in Mitochondrial Matrix
19. Hexanoyl-CoA + electron-transfer flavoprotein => Reduced electron-transfer flavoprotein + (2E)-Hexenoyl-CoA; catalyst: Short/branched chain specific acyl-CoA dehydrogenase, mitochondrial (ACADSB), Short-chain specific acyl-CoA dehydrogenase, mitochondrial (ACADS), Long-chain specific acyl-CoA dehydrogenase, mitochondrial (ACADL), Medium-chain specific acyl-CoA dehydrogenase, mitochondrial (ACADM); EC 1.3.8.8; in Mitochondrial Matrix
20. electron-transfer flavoprotein + Decanoyl-CoA => (2E)-Decenoyl-CoA + Reduced electron-transfer flavoprotein; in Mitochondrial Matrix
21. Tetradecanoyl-CoA + electron-transfer flavoprotein => Reduced electron-transfer flavoprotein + (2E)-Tetradecenoyl-CoA; catalyst: Long-chain specific acyl-CoA dehydrogenase, mitochondrial (ACADL); EC 1.3.8.8; in Mitochondrial Matrix
22. Coenzyme A + Palmitic acid + Adenosine triphosphate => Adenosine monophosphate + Palmityl-CoA + Pyrophosphate; catalyst: Long-chain-fatty-acid--CoA ligase 1 (ACSL1); EC 6.2.1.3; in Mitochondrial Outer Membrane
23. electron-transfer flavoprotein [Mitochondrial Inner Membrane] + Palmityl-CoA [Mitochondrial Inner Membrane] => (2E)-Hexadecenoyl-CoA [Mitochondrial Matrix] + Reduced electron-transfer flavoprotein [Mitochondrial Matrix]; catalyst: Medium-chain specific acyl-CoA dehydrogenase, mitochondrial (ACADM) in Mitochondrial Matrix, Very long-chain specific acyl-CoA dehydrogenase, mitochondrial (ACADVL) in Mitochondrial Inner Membrane; EC 1.3.8.9
24. L-Carnitine + Palmityl-CoA <=> L-Palmitoylcarnitine + Coenzyme A; catalyst: Carnitine O-palmitoyltransferase 2, mitochondrial (CPT2), Carnitine O-palmitoyltransferase 1 (CPT1A) in Mitochondrial Outer Membrane; EC 2.3.1.21; in Mitochondrial Inner Membrane
25. Transport: L-Palmitoylcarnitine [Cytoplasm] => L-Palmitoylcarnitine [Mitochondrial Matrix]
26. 3-Hydroxybutyryl-CoA + NAD <=> Acetoacetyl-CoA + NADH + Hydrogen Ion; catalyst: Trifunctional enzyme, mitochondrial (HADHA, HADHB); in Mitochondrial Matrix
27. 3-Hydroxyhexanoyl-CoA <=> Water + (2E)-Hexenoyl-CoA; catalyst: Enoyl-CoA hydratase, mitochondrial (ECHS1); EC 4.2.1.17; in Mitochondrial Matrix
28. Acetyl-CoA + Butyryl-CoA => 3-Oxohexanoyl-CoA + Coenzyme A; catalyst: Acetyl-CoA acyltransferase (ACAA2); EC 2.3.1.16; in Mitochondrial Matrix
29. 3-Hydroxyhexanoyl-CoA + NAD <=> 3-Oxohexanoyl-CoA + NADH + Hydrogen Ion; catalyst: Trifunctional enzyme, mitochondrial (HADHA, HADHB); in Mitochondrial Matrix
30. electron-transfer flavoprotein + Butyryl-CoA <=> Crotonoyl-CoA + Reduced electron-transfer flavoprotein; catalyst: Medium-chain specific acyl-CoA dehydrogenase, mitochondrial (ACADM), Long-chain specific acyl-CoA dehydrogenase, mitochondrial (ACADL), Short/branched chain specific acyl-CoA dehydrogenase, mitochondrial (ACADSB); EC 1.3.8.8; in Mitochondrial Matrix
31. 3-Hydroxybutyryl-CoA <=> Crotonoyl-CoA + Water; catalyst: Enoyl-CoA hydratase, mitochondrial (ECHS1); EC 4.2.1.17; in Mitochondrial Matrix
32. 2 Acetyl-CoA <=> Acetoacetyl-CoA + Coenzyme A; catalyst: Acetyl-CoA acetyltransferase, mitochondrial (ACAT1); EC 2.3.1.9; in Mitochondrial Matrix

## Linked pathways
Glycerolipid Metabolism (SMP0000039) via Palmitic acid; Fatty Acid Elongation in Mitochondria (SMP0000054) via Palmitic acid; Phospholipid Biosynthesis (SMP0000025) via Palmitic acid

## References
PMID 20301431, PMID 19047759, PMID 9600456, PMID 1988962, PMID 1961767, PMID 9073515, PMID 25125611, PMID 26000322, PMID 8135828, PMID 7918661

Pathway: Carnitine Palmitoyl Transferase Deficiency II (SMP0000541, PW000517)